Relations of Homo sapiens MYZAP in Comparative Toxicogenomics Database, through Pathway Commons
Pathway Commons computed the links between genes from records about chemicals. Many just mean that two genes share a chemical or a treatment in the cited papers.

MYZAP is affected by S-(1,2-dichlorovinyl)-L-cysteine [PMID 35811015]; bisphenol A [PMID 27156127]; coumarin [PMID 35688186]; dimethylarsinous acid [PMID 23487506]; entinostat [PMID 26272509]; lipopolysaccharide [PMID 35811015]; malathion [PMID 37047231]; trichostatin A [PMID 28542535]; triclosan [PMID 30510588]; valproic acid [PMID 26272509, 28001369].
MYZAP is in a complex with ESR1.